EC 1.1.5.3: glycerol-3-phosphate dehydrogenase

Other names: FAD-dependent glycerol-3-phosphate dehydrogenase; flavin-linked glycerol-3-phosphate dehydrogenase; glycerol-3-phosphate CoQ reductase; glycerophosphate dehydrogenase; L-glycerophosphate dehydrogenase; sn-glycerol-3-phosphate dehydrogenase
Class: Oxidoreductases (EC 1.-.-.-) > Acting on the CH-OH group of donors (EC 1.1.-.-) > With a quinone or similar compound as acceptor (EC 1.1.5.-)
Reaction catalysed:
- a quinone + sn-glycerol 3-phosphate = dihydroxyacetone phosphate + a quinol
Rhea reactions: a quinone + sn-glycerol 3-phosphate = dihydroxyacetone phosphate + a quinol (RHEA:18977); ubiquinone-8 + sn-glycerol 3-phosphate = ubiquinol-8 + dihydroxyacetone phosphate (RHEA:28751); a ubiquinone + sn-glycerol 3-phosphate = a ubiquinol + dihydroxyacetone phosphate (RHEA:28755); a menaquinone + sn-glycerol 3-phosphate = a menaquinol + dihydroxyacetone phosphate (RHEA:29219)
Comments:
- An essential membrane enzyme, functioning at the central junction of glycolysis, respiration and phospholipid biosynthesis.
- In bacteria, the enzyme is localized to the cytoplasmic membrane, while in eukaryotes it is tightly bound to the outer surface of the inner mitochondrial membrane.
- In eukaryotes, this enzyme, together with the cytosolic enzyme EC 1.1.1.8 forms the glycerol-3-phosphate shuttle by which NADH produced in the cytosol, primarily from glycolysis, can be reoxidized to NAD(+) by the mitochondrial electron-transport chain.
- This shuttle plays a critical role in transferring reducing equivalents from cytosolic NADH into the mitochondrial matrix.
- Insect flight muscle uses only CoQ10 as the physiological quinone whereas hamster and rat mitochondria use mainly CoQ9.
- The enzyme is activated by calcium.
- Formerly EC 1.1.2.1 and EC 1.1.99.5.
Cofactors recorded on its proteins: FMN (83), FAD (43)
Pathways recorded on its proteins:
- Polyol metabolism; glycerol degradation via glycerol kinase pathway; glycerone phosphate from sn-glycerol 3-phosphate (anaerobic route) (92)
- Polyol metabolism; glycerol degradation via glycerol kinase pathway; glycerone phosphate from sn-glycerol 3-phosphate (aerobic route) (18)

Swiss-Prot proteins (120 in 111 organisms):
- Actinobacillus pleuropneumoniae serotype 3 (strain JL03): glpB (B0BTN3)
- Actinobacillus pleuropneumoniae serotype 5b (strain L20): glpB (A3MZ98)
- Actinobacillus pleuropneumoniae serotype 7 (strain AP76): glpB (B3H0P4)
- Actinobacillus succinogenes (strain ATCC 55618 / DSM 22257 / CCUG 43843 / 130Z): glpB (A6VKT7)
- Aliivibrio fischeri (strain ATCC 700601 / ES114) (Vibrio fischeri): glpB (Q5E0X7)
- Aliivibrio fischeri (strain MJ11) (Vibrio fischeri): glpB (B5ET22)
- Arabidopsis thaliana (Mouse-ear cress): SDP6 (Q9SS48)
- Bacillus subtilis (strain 168): glpD (P18158)
- Bos taurus (Bovine): GPD2 (A6QLU1)
- Caenorhabditis elegans: gpdh-3 (P90795)
- Citrobacter koseri (strain ATCC BAA-895 / CDC 4225-83 / SGSC4696): glpB (A8ADX8)
- Dictyostelium discoideum (Social amoeba): DDB_G0283951 (Q54QC1)
- Encephalitozoon cuniculi (strain GB-M1) (Microsporidian parasite): ECU10_0870 (Q8SR40)
- Enterobacter sp. (strain 638): glpB (A4WCP1)
- Escherichia coli (strain 55989 / EAEC): glpB (B7LAR0)
- Escherichia coli (strain ATCC 8739 / DSM 1576 / NBRC 3972 / NCIMB 8545 / WDCM 00012 / Crooks): glpB (B1IXU6)
- Escherichia coli (strain K12 / DH10B): glpB (B1X8D6)
- Escherichia coli (strain K12 / MC4100 / BW2952): glpB (C4ZU83)
- Escherichia coli (strain K12): glpA (P0A9C0), glpB (P13033), glpD (P13035)
- Escherichia coli (strain SE11): glpB (B6I7H1)
- Escherichia coli (strain SMS-3-5 / SECEC): glpB (B1LLJ4)
- Escherichia coli (strain UTI89 / UPEC): glpB (Q1R9H5)
- Escherichia coli O127:H6 (strain E2348/69 / EPEC): glpB (B7UFQ3)
- Escherichia coli O139:H28 (strain E24377A / ETEC): glpB (A7ZP63)
- Escherichia coli O157:H7: glpA (P0A9C1), glpB (Q8XE13)
- Escherichia coli O157:H7 (strain EC4115 / EHEC): glpB (B5YX30)
- Escherichia coli O17:K52:H18 (strain UMN026 / ExPEC): glpB (B7N5K6)
- Escherichia coli O1:K1 / APEC: glpB (A1AD94)
- Escherichia coli O45:K1 (strain S88 / ExPEC): glpB (B7MG07)
- Escherichia coli O6:H1 (strain CFT073 / ATCC 700928 / UPEC): glpB (Q8FFN4)
- Escherichia coli O6:K15:H31 (strain 536 / UPEC): glpB (Q0TFK1)
- Escherichia coli O7:K1 (strain IAI39 / ExPEC): glpB (B7NN59)
- Escherichia coli O8 (strain IAI1): glpB (B7M5S7)
- Escherichia coli O81 (strain ED1a): glpB (B7MXS2)
- Escherichia coli O9:H4 (strain HS): glpB (A8A2A7)
- Escherichia fergusonii (strain ATCC 35469 / DSM 13698 / CCUG 18766 / IAM 14443 / JCM 21226 / LMG 7866 / NBRC 102419 / NCTC 12128 / CDC 0568-73): glpB (B7LM86)
- Glaesserella parasuis serovar 5 (strain SH0165) (Haemophilus parasuis): glpB (B8F6F3)
- Haemophilus ducreyi (strain 35000HP / ATCC 700724): glpB (Q7VM49)
- Haemophilus influenzae (strain 86-028NP): glpB (Q4QMN2)
- Haemophilus influenzae (strain ATCC 51907 / DSM 11121 / KW20 / Rd): glpA (P43799), glpB (P43800)
- Haemophilus influenzae (strain PittEE): glpB (A5UE48)
- Haemophilus influenzae (strain PittGG): glpB (A5UHH2)
- Halobacterium salinarum (strain ATCC 29341 / DSM 671 / R1): glpB (B0R6S4)
- Halobacterium salinarum (strain ATCC 700922 / JCM 11081 / NRC-1) (Halobacterium halobium): glpB (Q9HNS3)
- Haloferax volcanii (strain ATCC 29605 / DSM 3757 / JCM 8879 / NBRC 14742 / NCIMB 2012 / VKM B-1768 / DS2) (Halobacterium volcanii): gpdA1 (D4GYI2), gpdA2 (D4GQU6)
- Histophilus somni (strain 129Pt) (Haemophilus somnus): glpB (Q0I239)
- Histophilus somni (strain 2336) (Haemophilus somnus): glpB (B0UVX7)
- Homo sapiens (Human): GPD2 (P43304)
- Klebsiella pneumoniae subsp. pneumoniae (strain ATCC 700721 / MGH 78578): glpB (A6TBU4)
- Klebsiella variicola (strain 342) (Klebsiella pneumoniae): glpB (B5XNY5)
- Macaca fascicularis (Crab-eating macaque) (Cynomolgus monkey): GPD2 (Q4R755)
- Mannheimia succiniciproducens (strain KCTC 0769BP / MBEL55E): glpB (Q65R09)
- Mesocricetus auratus (Golden hamster): GPD2 (A7DZP8)
- Mus musculus (Mouse): Gpd2 (Q64521)
- Mycobacterium bovis (strain ATCC BAA-935 / AF2122/97): glpD1 (P64183), glpD2 (P64185)
- Mycobacterium leprae (strain TN): glpD (P53435)
- Mycobacterium tuberculosis (strain ATCC 25618 / H37Rv): glpD1 (P9WN81), glpD2 (P9WN79)
- Mycobacterium tuberculosis (strain CDC 1551 / Oshkosh): glpD1 (P9WN80), glpD2 (P9WN78)
- Pasteurella multocida (strain Pm70): glpB (Q9CL07)
- Pectobacterium atrosepticum (strain SCRI 1043 / ATCC BAA-672) (Erwinia carotovora subsp. atroseptica): glpB (Q6CZI7)
- Pectobacterium carotovorum subsp. carotovorum (strain PC1): glpB (C6DH98)
- Photobacterium profundum (strain SS9): glpB (Q6LSE4)
- Pseudomonas aeruginosa (strain ATCC 15692 / DSM 22644 / CIP 104116 / JCM 14847 / LMG 12228 / 1C / PRS 101 / PAO1): glpD (P52111)
- Pseudomonas tolaasii: glpD (O83004)
- Rattus norvegicus (Rat): Gpd2 (P35571)
- Saccharomyces cerevisiae (strain ATCC 204508 / S288c) (Baker's yeast): GUT2 (P32191)
- Salmonella agona (strain SL483): glpB (B5EYX0)
- Salmonella arizonae (strain ATCC BAA-731 / CDC346-86 / RSK2980): glpB (A9MJD3)
- Salmonella choleraesuis (strain SC-B67): glpB (Q57M68)
- Salmonella dublin (strain CT_02021853): glpB (B5FNS6)
- Salmonella enteritidis PT4 (strain P125109): glpB (B5R258)
- Salmonella gallinarum (strain 287/91 / NCTC 13346): glpB (B5RCB0)
- Salmonella heidelberg (strain SL476): glpB (B4TBF2)
- Salmonella newport (strain SL254): glpB (B4SYV7)
- Salmonella paratyphi A (strain AKU_12601): glpB (B5BCR1)
- Salmonella paratyphi A (strain ATCC 9150 / SARB42): glpB (Q5PI45)
- Salmonella paratyphi B (strain ATCC BAA-1250 / SPB7): glpB (A9N5C9)
- Salmonella schwarzengrund (strain CVM19633): glpB (B4TPG8)
- Salmonella typhi: glpB (Q8Z553)
- Salmonella typhimurium (strain LT2 / SGSC1412 / ATCC 700720): glpB (Q8ZNG4)
- Schizosaccharomyces pombe (strain 972 / ATCC 24843) (Fission yeast): gut2 (O14400)
- Shigella boydii serotype 18 (strain CDC 3083-94 / BS512): glpB (B2TW33)
- Shigella boydii serotype 4 (strain Sb227): glpB (Q31Z75)
- Shigella dysenteriae serotype 1 (strain Sd197): glpB (Q32DU5)
- Shigella flexneri: glpA (P0A9C2), glpB (Q83ML0)
- Shigella flexneri serotype 5b (strain 8401): glpB (Q0T2N9)
- Shigella sonnei (strain Ss046): glpB (Q3YZW4)
- Staphylococcus aureus (strain COL): glpD (Q5HGD1)
- Staphylococcus aureus (strain MRSA252): glpD (Q6GHD4)
- Staphylococcus aureus (strain MSSA476): glpD (Q6G9R2)
- Staphylococcus aureus (strain MW2): glpD (Q7A105)
- Staphylococcus aureus (strain Mu50 / ATCC 700699): glpD (Q99UH2)
- Staphylococcus aureus (strain N315): glpD (Q7A5V7)
- Staphylococcus aureus (strain NCTC 8325 / PS 47): glpD (Q2FYZ4)
- Staphylococcus aureus (strain USA300): glpD (Q2FHD8)
- Staphylococcus aureus (strain bovine RF122 / ET3-1): glpD (Q2YXR5)
- Staphylococcus epidermidis (strain ATCC 12228 / FDA PCI 1200): glpD (Q8CPE6)
- Staphylococcus epidermidis (strain ATCC 35984 / DSM 28319 / BCRC 17069 / CCUG 31568 / BM 3577 / RP62A): glpD (Q5HPP0)
- Staphylococcus haemolyticus (strain JCSC1435): glpD (Q4L608)
- Staphylococcus saprophyticus subsp. saprophyticus (strain ATCC 15305 / DSM 20229 / NCIMB 8711 / NCTC 7292 / S-41): glpD (Q49X94)
- Synechocystis sp. (strain ATCC 27184 / PCC 6803 / Kazusa): glpD (P74257)
- Vibrio cholerae serotype O1 (strain ATCC 39315 / El Tor Inaba N16961): glpB (Q9KLJ6)
- Vibrio cholerae serotype O1 (strain ATCC 39541 / Classical Ogawa 395 / O395): glpB (A5EZR7)
- Vibrio cholerae serotype O1 (strain M66-2): glpB (C3LW14)
- Vibrio vulnificus (strain CMCP6): glpB (Q8D7Y4)
- Vibrio vulnificus (strain YJ016): glpB (Q7MF00)
- Yersinia enterocolitica serotype O:8 / biotype 1B (strain NCTC 13174 / 8081): glpB (A1JIB0)
- Yersinia pestis: glpB (Q8ZAH6)
- Yersinia pestis bv. Antiqua (strain Antiqua): glpB (Q1CBK6)
- Yersinia pestis bv. Antiqua (strain Nepal516): glpB (Q1CNF8)
- Yersinia pseudotuberculosis serotype I (strain IP32953): glpB (Q66FX5)
